Disease: Pancreatic cancer
KEGG disease H00019
Category: Cancer

Infiltrating ductal adenocarcinoma is the most common malignancy of the pancreas. When most investigators use the term 'pancreatic cancer' they are referring to pancreatic ductal adenocarcinoma (PDA). Normal duct epithelium progresses to infiltrating cancer through a series of histologically defined precursors. The overexpression of HER-2/neu and activating point mutations in the K-ras gene occur early, inactivation of the p16 gene at an intermediate stage, and the inactivation of p53, SMAD4, and BRCA2 occur relatively late. Activated K-ras engages multiple effector pathways. Although EGF receptors are conventionally regarded as upstream activators of RAS proteins, they can also act as RAS signal transducers via RAS-induced autocrine activation of the EGFR family ligands. Moreover, PDA shows extensive genomic instability and aneuploidy. Telomere attrition and mutations in p53 and BRCA2 are likely to contribute to these phenotypes. Inactivation of the SMAD4 tumour suppressor gene leads to loss of the inhibitory influence of the transforming growth factor-beta signalling pathway.

Genes:
- KRAS (KRAS proto-oncogene, GTPase)
- TP53 (tumor protein p53)
- SMAD4 (SMAD family member 4)
- STK11 (serine/threonine kinase 11)
- ACVR1B (activin A receptor type 1B)
- ERBB2 (overexpression) (erb-b2 receptor tyrosine kinase 2)
- CDKN2A (mutation, deletion, promoter methylation) (cyclin dependent kinase inhibitor 2A)
- NRG1 (fusion) (neuregulin 1)
- (PNCA1) PALLD (palladin, cytoskeletal associated protein)
- (PNCA2) BRCA2 (BRCA2 DNA repair associated)
- (PNCA3) PALB2 (partner and localizer of BRCA2)
- (PNCA4) BRCA1 (BRCA1 DNA repair associated)
- (PNCA5) RABL3 (RAB, member of RAS oncogene family like 3)

Networks:
- Pancreatic cancer (nt06262)
- Double-strand break repair (nt06506)
- Interstrand crosslink repair (nt06508)
- NRG-ERBB signaling (nt06543)

Drugs:
- Gemcitabine hydrochloride
- Capecitabine
- Floxuridine
- Paclitaxel
- Irinotecan hydrochloride
- Mitomycin
- Erlotinib hydrochloride
- Olaparib (BRCA mutated)
- Zenocutuzumab (NRG1 fusion positive)

Disease pathway maps:
- Pancreatic cancer (hsa05212)

Parent group:
- Solid tumor

Classification:
- Human diseases in ICD-11 classification > 02 Neoplasms > Malignant neoplasms, except primary neoplasms of lymphoid, haematopoietic, central nervous system or related tissues > Malignant neoplasms, stated or presumed to be primary, of specified sites, except of lymphoid, haematopoietic, central nervous system or related tissues > Malignant neoplasms of digestive organs > 2C10  Malignant neoplasm of pancreas
- Pathway-based classification of diseases > Replication, repair and transcription > nt06506  Double-strand break repair
- Pathway-based classification of diseases > Replication, repair and transcription > nt06508  Interstrand crosslink repair
- Pathway-based classification of diseases > Signal transduction > nt06526  MAPK signaling
- Pathway-based classification of diseases > Signal transduction > nt06543  NRG-ERBB signaling
- Tumor markers [br08442.html]
- Cancer-associated carbohydrates [br08441.html]

Cross-references:
- ICD-11: 2C10.0
- MeSH: D010190
- OMIM: 260350 606856 613347 613348 614320 618680

References:
- Bardeesy N and DePinho RA. Pancreatic cancer biology and genetics. Nat Rev Cancer 2:897-909 (2002) PMID:12459728 [KRAS, TP53, SMAD4, STK11, ERBB2, CDKN2A, BRCA2]
- Hezel AF et al. Genetics and biology of pancreatic ductal adenocarcinoma. Genes Dev 20:1218-49 (2006) doi:10.1101/gad.1415606
- Bardeesy N et al. The genetics of pancreatic adenocarcinoma: a roadmap for a mouse model. Semin Cancer Biol 11:201-18 (2001) doi:10.1006/scbi.2000.0371
- Hruban RH et al. Progression model for pancreatic cancer. Clin Cancer Res 6:2969-72 (2000)
- Su GH et al. ACVR1B (ALK4, activin receptor type 1B) gene mutations in pancreatic carcinoma. Proc Natl Acad Sci U S A 98:3254-7 (2001) PMID:11248065 [ACVR1B]
- Aguirre AJ. Oncogenic NRG1 Fusions: A New Hope for Targeted Therapy in Pancreatic Cancer. Clin Cancer Res 25:4589-4591 (2019) PMID:31164372 [NRG1]
- Pogue-Geile KL et al. Palladin mutation causes familial pancreatic cancer and suggests a new cancer mechanism. PLoS Med 3:e516 (2006) PMID:17194196 [PALLD]
- Jones S et al. Exomic sequencing identifies PALB2 as a pancreatic cancer susceptibility gene. Science 324:217 (2009) PMID:19264984 [PALB2]
- Al-Sukhni W et al. Germline BRCA1 mutations predispose to pancreatic adenocarcinoma. Hum Genet 124:271-8 (2008) PMID:18762988 [BRCA1]
- Nissim S et al. Mutations in RABL3 alter KRAS prenylation and are associated with hereditary pancreatic cancer. Nat Genet 51:1308-1314 (2019) PMID:31406347 [RABL3]
